MNXR154209: Transport of Acetyl Leucine, Extracellular

Reaction: N-Acetylleucine [side 1] = N-Acetylleucine [side 2]
Mass and charge balanced. Transport between compartments.
Compounds:
- N-Acetylleucine (MNXM1092514; biggM:acleu__L)

The same reaction in each source database:
- BiGG ACLEUte (Transport of Acetyl Leucine, Extracellular): N-Acetylleucine [extracellular] = N-Acetylleucine [cytosol]
- BiGG ACLEUtm (Transport of Acetyl Leucine, Intracellular): N-Acetylleucine [cytosol] = N-Acetylleucine [mitochondrion]
- BiGG EX_acleu__L_e (Exchange of Acetyl Leucine): N-Acetylleucine [model boundary] = N-Acetylleucine [extracellular]
